EC 6.3.2.26: N-(5-amino-5-carboxypentanoyl)-L-cysteinyl-D-valine synthase (BRENDA)
Reaction: 3 ATP + L-2-aminohexanedioate + L-cysteine + L-valine + H2O = 3 AMP + 3 diphosphate + N-[L-5-amino-5-carboxypentanoyl]-L-cysteinyl-D-valine
Class: Ligases > Forming carbon-nitrogen bonds > Acid—amino-acid ligases (peptide synthases)
Synonyms: ACV synthetase, ACVS, DELTA-(alpha-aminoadipyl)cysteinylvaline synthetase, delta-(L-alpha-aminoadipoyl)-L-cysteinyl-D-valine synthetase, delta-(L-alpha-aminoadipyl)-L-cysteinyl-D-valine synthetase, delta-(L-alpha-aminoadipyl-L-cysteinyl-D-valine synthetase), delta-L-(alpha-aminoadipyl)-L-cysteinyl-D-valine synthetase, L-(alpha-aminoadipyl)-L-cysteinyl-D-valine synthetase, L-delta-(alpha-aminoadipoyl)-L-cysteinyl-D-valine synthetase, L-delta-alpha-aminoadipoyl-L-cysteinyl-D-valine synthetase, phosphopantothenate synthetase, Pps, synthetase, delta-(alpha-aminoadipyl)cysteinylvaline, TK1686
KEGG pathways: Biosynthesis of secondary metabolites; Penicillin and cephalosporin biosynthesis
MetaCyc pathways: isopenicillin N biosynthesis

Protein in Streptomyces clavuligerus: studied in [Baldwin 1994, Zhang 1992a, Zhang 1992b, Zhang 1992c, Byford 1997]
Substrates and products in Streptomyces clavuligerus: L-2-aminoadipate + allylglycine + L-valine + ATP -> L-delta-(aminoadipyl)-L-allylglycinyl-D-valine + AMP + diphosphate [Baldwin 1994]; L-2-aminoadipate + L-cysteine + L-allo-isoleucine + ATP -> L-delta-(aminoadipyl)-L-cysteinyl-D-allo-isoleucine + AMP + diphosphate [Baldwin 1994, Zhang 1992b]; L-2-aminoadipate + L-cysteine + L-valine + ATP -> N-(5-amino-5-carboxypentanoyl)-L-cysteinyl-D-valine + AMP + diphosphate [Baldwin 1994, Zhang 1992a, Zhang 1992c, Byford 1997]; L-2-aminoadipate + vinylglycine + L-valine + ATP -> L-delta-(aminoadipyl)-L-vinylglycinyl-D-valine + AMP + diphosphate [Baldwin 1994]; S-carboxymethylcysteine + L-cysteine + L-valine + ATP -> L-S-carboxymethylcysteinyl-L-cysteinyl-D-valine + AMP + diphosphate [Baldwin 1994, Zhang 1992b]; L-2-aminoadipate + L-cysteine + L-isoleucine + ATP -> L-delta-(aminoadipyl)-L-cysteinyl-D-isoleucine + AMP + diphosphate [Zhang 1992b]; L-2-aminoadipate + L-cysteine + L-valine + ATP => N-(5-amino-5-carboxypentanoyl)-L-cysteinyl-D-valine + AMP + diphosphate [Zhang 1992b]; L-2-aminoadipate + L-homocysteine + L-valine + ATP -> N-(5-amino-5-carboxypentanoyl)-L-homocysteinyl-D-valine + AMP + diphosphate [Zhang 1992b]; L-glutamate + L-cysteine + L-valine + ATP -> L-glutamyl-L-cysteinyl-D-valine + AMP + diphosphate [Zhang 1992b]
Cofactors in Streptomyces clavuligerus: ATP [Baldwin 1994, Zhang 1992a, Zhang 1992c]; ATP (optimal concentration: 1.5-5 mM) [Zhang 1992b]
Metals and ions in Streptomyces clavuligerus: Mg2+ [Zhang 1992a, Zhang 1992c]; Mg2+ (optimal concentration: 10 mM) [Zhang 1992b]
Inhibitors (-) in Streptomyces clavuligerus: glyceraldehyde [Zhang 1992a]; glyceraldehyde-3-phosphate (reacts with L-cysteinee) [Zhang 1992a]; 5,5'-dithiobis-2-nitrobenzoate (1 mM) [Zhang 1992b]; AMP (5 mM) [Zhang 1992b]; ATP (at concentrations about 5 mM) [Zhang 1992b]; diphosphate (5 mM) [Zhang 1992b]; EDTA (10 mM) [Zhang 1992b]; iodoacetamide (1 mM) [Zhang 1992b]; N-ethylmaleimide (1 mM) [Zhang 1992b]; pyridoxal 5'-phosphate (2 mM) [Zhang 1992b]
KM in Streptomyces clavuligerus: 0.12 mM for L-cysteine [Zhang 1992b]; 0.3 mM for L-valine [Zhang 1992b]; 0.63 mM for L-aminoadipate [Zhang 1992b]
Specific activity in Streptomyces clavuligerus: 0.0113 µmol/min/mg [Zhang 1992b]
pH optimum in Streptomyces clavuligerus: 8-8.5 [Zhang 1992b]
pH range in Streptomyces clavuligerus: 7-9 [Zhang 1992b]
Temperature optimum in Streptomyces clavuligerus: 29.5 °C [Zhang 1992b]
Temperature range in Streptomyces clavuligerus: 4-32 °C [Zhang 1992b]
pH stability in Streptomyces clavuligerus: 7 (very unstable below pH 7) [Zhang 1992b]; 8.5 (very unstable above pH 8.5) [Zhang 1992b]
Thermal stability in Streptomyces clavuligerus: 4 °C (half of activity after 70 h) [Zhang 1992b]; 25 °C (half of activity after 10 h) [Zhang 1992b]; 32 °C (half of activity after 10 min) [Zhang 1992b, Zhang 1992c]; 4 °C [Zhang 1992c]; 25 °C (half of activity after 8 h) [Zhang 1992c]; 34 °C (the mixture of ATP 5 mM, Mg2+ 5 mM, valine 5 mM prevents the thermal inactivation, 92% activity after 10 min) [Zhang 1992c]; 34 °C (the mixture of ATP 5 mM, DDT 3 mM, Mg2+ 5 mM, aminoadipate 5 mM, cysteine 1 mM and valine 5 mM prevents the thermal inactivation, 91% activity after 10 min) [Zhang 1992c]
Organic solvents in Streptomyces clavuligerus: dithiothreitol (8 mM leads to a 10% higher enzyme activity than at 3 mM) [Zhang 1992b]; dithiothreitol (stability of crude enzyme is increased by dithiothreitol) [Zhang 1992c]

Protein in Penicillium chrysogenum: studied in [Theilgaard 1997, Aharonowitz 1993, Byford 1997, Siewers 2009, Gidijala 2009]; acvA (B6HLU1) (a low penicillin production strain, gene pcbAB) [Fernandez-Aguado 2013]; acvA (B6HLU1) (a low penicillin production strain, gene pcbAB, the strain contains a single copy of the penicillin gene cluster) [Wu 2012]
Natural substrates and products in Penicillium chrysogenum: 3 ATP + L-2-aminohexanedioate + L-cysteine + L-valine + H2O -> 3 AMP + 3 diphosphate + N-[L-5-amino-5-carboxypentanoyl]-L-cysteinyl-D-valine [Fernandez-Aguado 2013, Wu 2012]
Substrates and products in Penicillium chrysogenum: L-2-aminoadipate + L-cysteine + L-valine + ATP -> N-(5-amino-5-carboxypentanoyl)-L-cysteinyl-D-valine + AMP + diphosphate [Theilgaard 1997, Aharonowitz 1993, Byford 1997]
Cofactors in Penicillium chrysogenum: ATP (optimal concentration: 5 mM) [Theilgaard 1997]; ATP [Fernandez-Aguado 2013]; ATP (the non-ribosomal multidomain ACV synthetase requires ATP and Mg2+) [Wu 2012]
Metals and ions in Penicillium chrysogenum: Mg2+ (optimal concentration: 20 mM) [Theilgaard 1997]; Mg2+ (required) [Fernandez-Aguado 2013]; Mg2+ (the non-ribosomal multidomain ACV synthetase requires ATP and Mg2+) [Wu 2012]
Inhibitors (-) in Penicillium chrysogenum: bis-delta-(L-alpha-aminoadipyl)-L-cysteinyl-D-valine [Theilgaard 1997]; dithiothreitol [Theilgaard 1997]; PenV i.e. Pc22g22150 protein, located in the vacuolar membrane, affects drastically the biosynthesis of the ACV tripeptide and the beta-lactam pathway of Penicillium chrysogenum, overview [Fernandez-Aguado 2013]
KM in Penicillium chrysogenum: 0.045 mM for L-aminoadipate [Theilgaard 1997]; 0.08 mM for L-cysteine [Theilgaard 1997]; 0.08 mM for L-valine [Theilgaard 1997]
Function in Penicillium chrysogenum: malfunction (RNAi-mediated silencing of penV gene, encoding protein Pc22g22150, UniProt-ID B6HTR9, provokes a drastic reduction of the production of the delta-(L-alpha-aminoadipyl-L-cysteinyl-D-valine) and isopenicillin N intermediates and the final product of the pathway) [Fernandez-Aguado 2013]; physiological function (the enzyme catalyzes the non-ribosomal activation and condensation of the three constituent amino acids to form the tripeptide N-[L-5-amino-5-carboxypentanoyl]-L-cysteinyl-D-valine, i.e. ACV) [Fernandez-Aguado 2013]; the ACVS is able to catalyse multiple activities including substrate amino acids adenylation, peptide-bond formation, epimerization and tripeptide release by an integrated thioesterase, since it contains three different modules each of approximately 1000 amino acids. The enzyme contains at least ten catalytic domains. The C-terminal region of ACVS bears the epimerase and the thioesterase domains and may be involved in the epimerization of LLL-ACV to LLD-ACV and in the hydrolysis of the thioester bond. Residues E3371, H3373, R3375 and E3376 belong to the epimerase active centre. Different fragments included in the C-terminal region of the enzyme control thioester hydrolysis. Role of the EGHGRE motif present in the epimerase domain of ACVS, the epimerization domain located in the third module (activating L-valine) contains seven partially conserved motifs E1 to E7, overview. The EGHGRE motif containing residues E3371, H3373, R3375 and E3376 is crucial for the activity of the ACVS, involvement of the GWSFG motif in the ACVS activity [Wu 2012]
Localisation in Penicillium chrysogenum: cytosol [Siewers 2009]; peroxisome [Gidijala 2009]
Variants in Penicillium chrysogenum: exchange of the conserved motifs 3371EGHGRE3376 (located in the putative epimerase domain) and 3629GWSFG3633 (located in the thioesterase domain) by site-directed-mutagenesis to LGFGLL and GWAFG, respectively, combined with deletion of the whole thioesterase domain (230 amino acids) and the different parts of this domain. The mutant enzymes show lower or null activity compared to the control strain [Wu 2012]
Subunits in Penicillium chrysogenum: monomer (1 * 470000, SDS-PAGE) [Theilgaard 1997]; monomer [Byford 1997]
Molecular weight in Penicillium chrysogenum: 470000 Da (gradient PAGE) [Theilgaard 1997]; 424100 Da (calculation from amino acid sequence) [Aharonowitz 1993]
pH optimum in Penicillium chrysogenum: 7.8 (in MOPS buffer) [Theilgaard 1997]; 8.4 (in Tris buffer) [Theilgaard 1997]
Storage in Penicillium chrysogenum: -80°C, several months [Theilgaard 1997]
Cloning in Penicillium chrysogenum: expression in Saccharomyces cerevisiae [Siewers 2009]; expression in Hansenula polymorpha, co-expression with Bacillus subtilis sfp gene encoding a phosphopantetheinyl transferase that activated ACVS [Gidijala 2009]; gene pcbAB [Fernandez-Aguado 2013]; gene pcbAB, expression of plasmid p43gdh-ACVSthio encoding the sequence encoding the ACVS thiesterase gene domain, using the Aspergillus awamori gdh gene promoter plus the pcbAB gene transcriptional terminator, in Penicillium chrysogenum protoplasts [Wu 2012]
Application in Penicillium chrysogenum: medicine (production of penicillin) [Gidijala 2009]
Names used in Penicillium chrysogenum: ACV synthetase [Siewers 2009, Fernandez-Aguado 2013, Wu 2012]; delta-(L-alpha-aminoadipyl)-L-cysteinyl-D-valine synthetase [Siewers 2009, Gidijala 2009]; ACVS [Gidijala 2009, Wu 2012]; delta-(L-alpha-aminoadipyl-L-cysteinyl-D-valine synthetase) [Fernandez-Aguado 2013]

Protein in Acremonium chrysogenum: studied in [Kallow 1997, Kallow 1998, Banko 1987, Baldwin 1994, Zhang 1992a, Shiau 1995, Shiau 1997, Aharonowitz 1993, Byford 1997]
Substrates and products in Acremonium chrysogenum: L-2-aminoadipate + L-cysteine + L-valine + ATP -> N-(5-amino-5-carboxypentanoyl)-L-cysteinyl-D-valine + AMP + diphosphate [Kallow 1997, Kallow 1998, Banko 1987, Baldwin 1994, Zhang 1992a, Shiau 1995, Shiau 1997, Aharonowitz 1993, Byford 1997]; DL-valine + L-O-(methylserine) + L-2-aminohexanedioate + ATP -> L-O-(methylserinyl)-D-valine + L-O-(methylserinyl)-D-valine + AMP + diphosphate [Baldwin 1994, Shiau 1997]; L-2-aminoadipate + allylglycine + L-valine + ATP -> L-delta-(aminoadipyl)-L-allylglycinyl-D-valine + AMP + diphosphate [Baldwin 1994]; L-2-aminoadipate + L-cysteine + L-allo-isoleucine + ATP -> L-delta-(aminoadipyl)-L-cysteinyl-D-allo-isoleucine + AMP + diphosphate [Baldwin 1994]; L-2-aminoadipate + vinylglycine + L-valine + ATP -> L-delta-(aminoadipyl)-L-vinylglycinyl-D-valine + AMP + diphosphate [Baldwin 1994]; S-carboxymethylcysteine + L-cysteine + L-valine + ATP -> L-S-carboxymethylcysteinyl-L-cysteinyl-D-valine + AMP + diphosphate [Baldwin 1994]
Cofactors in Acremonium chrysogenum: ATP [Kallow 1997, Kallow 1998, Banko 1987, Baldwin 1994, Zhang 1992a, Shiau 1995, Shiau 1997]
Metals and ions in Acremonium chrysogenum: Mg2+ (optimal concentration: 10 mM) [Banko 1987]; Mn2+ (optimal concentration: 10 mM) [Banko 1987]; Mg2+ [Zhang 1992a, Shiau 1997]
Inhibitors (-) in Acremonium chrysogenum: D-glucose (crude extract is inhibited due to deprivation of ATP via sugar metabolism) [Zhang 1992a]; glyceraldehyde [Zhang 1992a]; glyceraldehyde-3-phosphate (reacts with L-cysteinee) [Zhang 1992a]
KM in Acremonium chrysogenum: 0.026 mM for L-cysteine [Banko 1987]; 0.17 mM for L-aminoadipate [Banko 1987]; 0.34 mM for L-valine [Banko 1987]
kcat in Acremonium chrysogenum: 0.0833 s-1 for ATP [Kallow 1998]; 0.133 s-1 for cysteine (under saturating conditions) [Kallow 1998]
Source tissue in Acremonium chrysogenum: mycelium [Kallow 1997]
Subunits in Acremonium chrysogenum: monomer (1 * 400000, SDS-PAGE) [Kallow 1998]
Molecular weight in Acremonium chrysogenum: 400000 Da (1 * 400000, SDS-PAGE) [Kallow 1998]; 425000 Da (gel filtration) [Kallow 1998]; 414800 Da (calculation from amino acid sequence) [Aharonowitz 1993]
pH optimum in Acremonium chrysogenum: 7.5 (assay at) [Banko 1987]
Temperature optimum in Acremonium chrysogenum: 25 °C (assay at) [Banko 1987]; 27 °C (assay at) [Baldwin 1994]
Stability in Acremonium chrysogenum: glycerol stabilizes enzyme activity [Banko 1987]
Storage in Acremonium chrysogenum: -80°C, about 15% of activity after 10 months [Baldwin 1994]; -80°C, no loss in activity after 6 weeks [Baldwin 1994]

Protein in Actinomyces sp.: studied in [Liras 2009]
Natural substrates and products in Actinomyces sp.: alpha-aminoadipic acid + L-valine + L-lysine + ? -> L-delta-alpha-aminoadipyl-L-cysteinyl-D-valine + ? (enzyme is a nonribosomal peptide synthetase (NRPS) able to form ribosome-independent peptide bonds; product: ACV) [Liras 2009]; ACVSs are multifunctional enzymes that activate amino acids as aminoacyladenylates, forming a mixed anhydride with the a-phosphate group of ATP and releasing pyrophosphate [Liras 2009]; pure Streptomyces lactamdurans ACVS is able to activate alpha-aminoadipic acid or its lactam 6-oxopiperideine-2-carboxylic acid, a compound that is easily converted to alpha-aminoadipic acid, but is unable to use piperideine-6-carboxylate or pipecolic acid as substrates, enzyme is also able to use L-cystathionine with the same efficiency as L-cysteine [Liras 2009]
Cofactors in Actinomyces sp.: ATP (ACVS has a adenylate-containing modules for ATP binding) [Liras 2009]
Inhibitors (-) in Actinomyces sp.: 5,5'-dithiobis-2-nitrobenzoate (the major effect on ACVS activity is exerted by thiol-blocking agents, which almost completely inhibited the activity at 1 mM concentration, confirming the importance of thiol groups in ACVS activity) [Liras 2009]; iodoacetamide (the major effect on ACVS activity is exerted by thiol-blocking agents, which almost completely inhibited the activity at 1 mM concentration, confirming the importance of thiol groups in ACVS activity) [Liras 2009]; N-ethylmaleimide (the major effect on ACVS activity is exerted by thiol-blocking agents, which almost completely inhibited the activity at 1 mM concentration, confirming the importance of thiol groups in ACVS activity) [Liras 2009]; phosphate (ACVS activity decreases 30% in the presence of 100 mM phosphate, being also affected by AMP and pyrophosphate, products of ATP hydrolysis) [Liras 2009]
Subunits in Actinomyces sp.: heterodimer (ACVS from Streptomyces clavuligerus 2 subunits of 283 kDa and a subunit of 32 kDa) [Liras 2009]
Molecular weight in Actinomyces sp.: 32000 Da (subunit of Streptomyces clavuligerus ACVS) [Liras 2009]; 283000 Da (subunit of Streptomyces clavuligerus ACVS) [Liras 2009]; 404100 Da (pcbAB gene from Nocardia lactamdurans is 10.9 kb long and encodes a 3649 amino acid ACVS) [Liras 2009]; 560000 Da (monomer of Streptomyces clavuligerus ACVS that appears as a 500kDa band in SDS-PAGE) [Liras 2009]
pH range in Actinomyces sp.: 8-8.5 (optimal pH-range for ACVS) [Liras 2009]
Cloning in Actinomyces sp.: ACVS of Streptomyces lactamdurans is produced as a recombinant protein from a Streptomyces lividans transformant, carrying the pcbAB gene [Liras 2009]
Purification in Actinomyces sp.: ACVS of Streptomyces clavuligerus is purified 12fold using a combination of 2 successive chromatography steps on MonoQ columns separated by ultrafiltration [Liras 2009]; the recombinant of Streptomyces clavuligerus ACVS is purified from a Streptomyces lividans transformant 2785fold to near homogeneity by a combination of gel filtration, ultrafiltration, and ion-exchange chromatography [Liras 2009]
Application in Actinomyces sp.: biotechnology (production of beta-lactam antibiotics) [Liras 2009]
Names used in Actinomyces sp.: ACV synthetase [Liras 2009]; ACVS [Liras 2009]; L-delta-alpha-aminoadipoyl-L-cysteinyl-D-valine synthetase [Liras 2009]

Protein in Thermococcus kodakarensis: TK1686 (Q5JIZ8) [Ishibashi 2012]
Natural substrates and products in Thermococcus kodakarensis: ATP + (R)-4-phosphopantoate + beta-alanine -> AMP + diphosphate + (R)-4'-phosphopantothenate (the enzyme is involved in coenzyme A biosynthesis in the archaea) [Ishibashi 2012]
Substrates and products in Thermococcus kodakarensis: ATP + (R)-4-phosphopantoate + beta-alanine -> AMP + diphosphate + (R)-4'-phosphopantothenate (strict preference for ATP. Among several amine substrates, activity is detected with beta-alanine, but not with gamma-aminobutyrate, glycine nor aspartate) [Ishibashi 2012]
Inhibitors (-) in Thermococcus kodakarensis: 4-phosphopantoate (substrate inhibition) [Ishibashi 2012]; ATP (substrate inhibition) [Ishibashi 2012]; feedback inhibition by CoA/acetyl-CoA and product inhibition by 4'-phosphopantothenate are not observed [Ishibashi 2012]
KM in Thermococcus kodakarensis: 0.34 mM for beta-Alanine (pH 6.5, 85°C) [Ishibashi 2012]; 1.16 mM for (R)-4-phosphopantoate (pH 6.5, 85°C) [Ishibashi 2012]; 2.44 mM for ATP (pH 6.5, 85°C) [Ishibashi 2012]
Specific activity in Thermococcus kodakarensis: 6.38 µmol/min/mg (beta-alanine, pH 6.5, 85°C) [Ishibashi 2012]; 14.7 µmol/min/mg (ATP, pH 6.5, 85°C) [Ishibashi 2012]; 15.6 µmol/min/mg ((R)-4-phosphopantoate, pH 6.5, 85°C) [Ishibashi 2012]
pH optimum in Thermococcus kodakarensis: 6.5 [Ishibashi 2012]
Temperature optimum in Thermococcus kodakarensis: 85 °C (assay at) [Ishibashi 2012]
Temperature range in Thermococcus kodakarensis: 65-95 °C (activity continues to increase with temperature elevation from 65°C up to 95°C) [Ishibashi 2012]
Thermal stability in Thermococcus kodakarensis: 70 °C (6 h, no decrease in activity) [Ishibashi 2012]; 80 °C (half-life: 13.6 h) [Ishibashi 2012]; 90 °C (half-life: 8.2 h) [Ishibashi 2012]
Cloning in Thermococcus kodakarensis: overexpressed in Escherichoa coli [Ishibashi 2012]
Names used in Thermococcus kodakarensis: phosphopantothenate synthetase [Ishibashi 2012]; Pps [Ishibashi 2012]; TK1686 [Ishibashi 2012]

Protein in Amycolatopsis lactamdurans: studied in [Coque 1996, Aharonowitz 1993]
Substrates and products in Amycolatopsis lactamdurans: 6-oxopiperidine 2-carboxylic acid + L-cysteine + L-valine + ATP -> N-(5-amino-5-carboxypentanoyl)-L-cysteinyl-D-valine + AMP + diphosphate [Coque 1996]; L-2-aminoadipate + L-cystathionine + L-valine + ATP -> N-(5-amino-5-carboxypentanoyl)-L-cysteinyl-D-valine + AMP + diphosphate [Coque 1996]; L-2-aminoadipate + L-cysteine + L-valine + ATP -> N-(5-amino-5-carboxypentanoyl)-L-cysteinyl-D-valine + AMP + diphosphate [Coque 1996, Aharonowitz 1993]
Cofactors in Amycolatopsis lactamdurans: ATP [Coque 1996]
Specific activity in Amycolatopsis lactamdurans: 55.71 µmol/min/mg [Coque 1996]
Subunits in Amycolatopsis lactamdurans: monomer (1 * 430000, SDS-PAGE) [Coque 1996]
Molecular weight in Amycolatopsis lactamdurans: 430000 Da (gel filtration) [Coque 1996]; 404100 Da (calculation from amino acid sequence) [Aharonowitz 1993]
Cloning in Amycolatopsis lactamdurans: overexpression in Streptomyces lividans [Coque 1996]

Protein in Aspergillus nidulans: studied in [MacCabe 1991, Aharonowitz 1993, Byford 1997]
Substrates and products in Aspergillus nidulans: L-2-aminoadipate + L-cysteine + L-valine + ATP -> N-(5-amino-5-carboxypentanoyl)-L-cysteinyl-D-valine + AMP + diphosphate [MacCabe 1991, Aharonowitz 1993, Byford 1997]
Cofactors in Aspergillus nidulans: ATP [MacCabe 1991]
Post-translational modification in Aspergillus nidulans: glycoprotein [MacCabe 1991]
Subunits in Aspergillus nidulans: monomer (1 * 220000, SDS-PAGE) [Byford 1997]
Molecular weight in Aspergillus nidulans: 422500 Da (calculation from DNA-sequence, PAGE and gel filtration) [MacCabe 1991]; 220000 Da (gel filtration) [Byford 1997]
Cloning in Aspergillus nidulans: expression in Escherichia coli [MacCabe 1991]

Protein in Lysobacter lactamgenus: studied in [Aharonowitz 1993]
Substrates and products in Lysobacter lactamgenus: L-2-aminoadipate + L-cysteine + L-valine + ATP -> N-(5-amino-5-carboxypentanoyl)-L-cysteinyl-D-valine + AMP + diphosphate [Aharonowitz 1993]
Molecular weight in Lysobacter lactamgenus: 411500 Da (calculation from amino acid sequence) [Aharonowitz 1993]

Protein in Penicillium chrysogenum Wisconsin 54-1255: acvA (B6HLU1) (a low penicillin production strain, gene pcbAB) [Fernandez-Aguado 2013]; acvA (B6HLU1) (a low penicillin production strain, gene pcbAB, the strain contains a single copy of the penicillin gene cluster) [Wu 2012]
Natural substrates and products in Penicillium chrysogenum Wisconsin 54-1255: 3 ATP + L-2-aminohexanedioate + L-cysteine + L-valine + H2O -> 3 AMP + 3 diphosphate + N-[L-5-amino-5-carboxypentanoyl]-L-cysteinyl-D-valine [Fernandez-Aguado 2013, Wu 2012]

Protein in Folsomia candida: studied in [Suring 2016]
Function in Folsomia candida: physiological function (after heat shock, ACVS is singificantly upregulated. Phosphopantetheinyl transferase is coregulated with ACVS, confirming its role in activating ACVS. All components for L-alpha-aminoadipic acid synthesis are present and transcriptionally active in Folsomia candida) [Suring 2016]
Names used in Folsomia candida: ACVS [Suring 2016]

Protein in Acremonium persicinum: studied in [Aharonowitz 1993]
Substrates and products in Acremonium persicinum: L-2-aminoadipate + L-cysteine + L-valine + ATP -> N-(5-amino-5-carboxypentanoyl)-L-cysteinyl-D-valine + AMP + diphosphate [Aharonowitz 1993]

References:
[Kallow 1997] Kallow, W.; Neuhof, T.; Arezi, B.; Jungblut, P.; von Doehren, H. Penicillin biosynthesis: intermediates of biosynthesis of delta-L-alpha-aminoadipyl-L-cysteinyl-D-valine formed by ACV synthetase from Acremonium chrysogenum (1997), FEBS Lett., 414, 74-78.
[Kallow 1998] Kallow, W.; Von Dohren, H.; Kleinkauf, H. Penicillin biosynthesis: energy requirement for tripeptide precursor formation by delta-(L-alpha-aminoadipyl)-L-cysteinyl-D-valine synthetase from Acremonium chrysogenum (1998), Biochemistry, 37, 5947-5952.
[MacCabe 1991] MacCabe, A.P.; Van Liempt, H.; Palissa, H.; Unkles, S.E.; Riach, M.B.R.; Pfeifer, E.; Von Doehren, H.; Kinghorn, J.R. delta-(L-alpha-Aminoadipyl)-L-cysteinyl-D-valine synthetase from Aspergillus nidulans. Molecular characterization of the acvA gene encoding the first enzyme of the penicillin biosynthetic pathway (1991), J. Biol. Chem., 266, 12646-12654.
[Banko 1987] Banko, G.; Demain, A.L.; Wolfe, S. delta-(L-alpha-Aminoadipyl)-L-cysteinyl-D-valine synthetase (ACV synthetase): a multifunctional enzyme with broad substrate specificity for the synthesis of penicillin and cephalosporin precursors (1987), J. Am. Chem. Soc., 109, 2858-2860.
[Baldwin 1994] Baldwin, J.E.; Shiau, C.Y.; Byford, M.F.; Schofield, C.J. Substrate specificity of L-delta-(alpha-aminoadipoyl)-L-cysteinyl-D-valine synthetase from Cephalosporium acremonium: demonstration of the structure of several unnatural tripeptide products (1994), Biochem. J., 301, 367-372.
[Zhang 1992a] Zhang, J.; Demain, A.L. Regulation of ACV synthetase activity in the beta-lactam biosynthetic pathway by carbon sources and their metabolites (1992), Arch. Microbiol., 158, 364-369.
[Shiau 1995] Shiau, C.Y.; Byford, M.F.; Baldwin, J.E.; Schofield, C.J. Molecular mechanism of the multifunctional enzyme L-delta-(alpha-aminoadipoyl)-L-cysteinyl-D-valine (ACV) synthetase (1995), Biochem. Soc. Trans., 23, 629S.
[Shiau 1997] Shiau, C.Y.; Byford, M.F.; Aplin, R.T.; Baldwin, J.E.; Schofield, C.J. L-delta-(alpha-Aminoadipoyl)-L-cysteinyl-D-valine synthetase: thioesterification of valine is not obligatory for peptide bond formation (1997), Biochemistry, 36, 8798-8806.
[Zhang 1992b] Zhang, J.; Wolfe, S.; Demain, A.L. Biochemical studies on the activity of delta-(L-alpha-aminoadipyl)-L-cysteinyl-D-valine synthetase from Streptomyces clavuligerus (1992), Biochem. J., 283, 691-698.
[Coque 1996] Coque, J.J.R.; De la Fuente, J.L.; Liras, P.; Martin, J.F. Overexpression of the Nocardia lactamdurans alpha-aminoadipyl-cysteinyl-valine synthetase in Streptomyces lividans. The purified multienzyme uses cystathionine and 6-oxopiperidine 2-carboxylate as substrates for synthesis of the tripeptide (1996), Eur. J. Biochem., 242, 264-270.
[Zhang 1992c] Zhang, J.; Demain, A.L. In vitro stabilization of ACV synthetase activity from Streptomyces clavuligerus (1992), Appl. Biochem. Biotechnol., 37, 97-110.
[Theilgaard 1997] Theilgaard, H.B.A.; Kristiansen, K.N.; Henriksen, C.M.; Nielsen, J. Purification and characterization of delta-(L-alpha-aminoadipyl)-L-cysteinyl-D-valine synthetase from Penicillium chrysogenum (1997), Biochem. J., 327, 185-191.
[Aharonowitz 1993] Aharonowitz, Y.; Bergmeyer, J.; Cantoral, J.M.; Cohen, G.; Demain, A.L.; Fink, U.; Kinghorn, J.; Kleinkauf, H.; MacCabe, A.; et al. delta-(L-alpha-Aminoadipyl)-L-cysteinyl-D-valine synthetase, the multienzyme integrating the four primary reactions in b-lactam biosynthesis, as a model peptide synthetase (1993), Bio/Technology, 11, 807-810.
[Byford 1997] Byford, M.F.; Baldwin, J.E.; Shiau, C.Y.; Schofield, C.J. The mechanism of ACV synthetase (1997), Chem. Rev., 97, 2631-2649.
[Liras 2009] Liras, P.; Demain, A.L. Enzymology of beta-lactam compounds with cephem structure produced by actinomycete (2009), Methods Enzymol., 458, 401-429.
[Siewers 2009] Siewers, V.; Chen, X.; Huang, L.; Zhang, J.; Nielsen, J. Heterologous production of non-ribosomal peptide LLD-ACV in Saccharomyces cerevisiae (2009), Metab. Eng., 11, 391-397.
[Gidijala 2009] Gidijala, L.; Kiel, J.A.; Douma, R.D.; Seifar, R.M.; van Gulik, W.M.; Bovenberg, R.A.; Veenhuis, M.; van der Klei, I.J. An engineered yeast efficiently secreting penicillin (2009), PLoS ONE, 4, e8317.
[Fernandez-Aguado 2013] Fernandez-Aguado, M.; Teijeira, F.; Martin, J.F.; Ullan, R.V. A vacuolar membrane protein affects drastically the biosynthesis of the ACV tripeptide and the beta-lactam pathway of Penicillium chrysogenum (2013), Appl. Microbiol. Biotechnol., 97, 795-808.
[Wu 2012] Wu, X.; Garcia-Estrada, C.; Vaca, I.; Martin, J.F. Motifs in the C-terminal region of the Penicillium chrysogenum ACV synthetase are essential for valine epimerization and processivity of tripeptide formation (2012), Biochimie, 94, 354-364.
[Ishibashi 2012] Ishibashi, T.; Tomita, H.; Yokooji, Y.; Morikita, T.; Watanabe, B.; Hiratake, J.; Kishimoto, A.; Kita, A.; Miki, K.; Imanaka, T.; Atomi, H. A detailed biochemical characterization of phosphopantothenate synthetase, a novel enzyme involved in coenzyme A biosynthesis in the Archaea (2012), Extremophiles, 16, 819-828.
[Suring 2016] Suring, W.; Marien, J.; Broekman, R.; van Straalen, N.M.; Roelofs, D. Biochemical pathways supporting beta-lactam biosynthesis in the springtail Folsomia candida (2016), Biol. Open, 5, 1784-1789 .